(a,b) The principle of an allergic reaction: the IgE-primed mast cell releases mediators, such as histamine and several cytokines, when confronted with an allergen, leading to the allergic reaction (a)
Behavioural conditioning as the mediator of placebo responses in the immune system. Sabine Vits, et al. Philos Trans R Soc Lond B Biol Sci. 2011 Jun 27;366(1572):1799-1807. PMC3130401, F1

(a,b) The principle of an allergic reaction: the IgE-primed mast cell releases mediators, such as histamine and several cytokines, when confronted with an allergen, leading to the allergic reaction (a). Mast cells have been shown to be in close interaction with the CNS. The vagus nerve may be a bidirectional pathway for CNS–mast cell communication []. In addition, contact formation of mast cells and sympathetic nerves were demonstrated in vitro [] (b). (c,d) Model of allergic reactions affected by the classical conditioning paradigm: after one or several pairings of the CS with the US during the acquisition phase, re-exposure to the CS during the evocation phase induces an allergic reaction with increased release of mediators (c). It was also demonstrated that anti-allergic reactions can be affected by classical conditioning. The exact pathways and mediators for the conditioned response are not known (d).
